Actl7a (MGI:MGI:1343051)
GO-CAM causal activity model. Organism: Mus musculus.

Other statements:
- Actl7a (located in male germ cell nucleus (part of spermatid)) [PMID 12672658]
- Actl7a (located in motile cilium (part of sperm)) [PMID 12672658]